Reaction: trans,trans-Farnesyl diphosphate <-> Diphosphate + 6-Protoilludene (SABIO-RK)
KEGG Reaction: R10271

Armillaria gallica: Delta6-protoilludene synthase (EC 4.2.3.135), PRO1 (P0DL13). Source: Cloning and characterization of an Armillaria gallica cDNA encoding protoilludene synthase, which catalyzes the first committed step in the synthesis of antimicrobial melleolides (PMID 21148562).
  trans,trans-Farnesyl diphosphate => Diphosphate + 6-Protoilludene; tissue mycelium; cofactor Mg2+; pH 7.2, 22 °C; concentration(Mg2+) 0.02 M, Km(trans,trans-Farnesyl diphosphate) 5.3e-07 M